# CadR-PbrR regulon

Organism: Rhodobacterales bacterium HTCC2654
Source: RegPrecise 3
Regulator type: Transcription factor
Regulation mode: activator
Size: 8 genes in 5 operons
Method: comparative genomics reconstruction; positions are relative to the first gene's start codon

Regulated operons:
Operon PF03734
  Site: AACCTCTAGTAGCTTTAGGAG at -150 (score 5.3)
  PF03734 (RB2654_22323): hypothetical protein
Operon cadR-czcD
  Site: ATCCTCTAGCTACTGTAGGTT at -119 (score 5.7)
  cadR (RB2654_22398): Cadmium resistance transcriptional regulator, MerR family
  czcD (RB2654_22403): Co/Zn/Cd efflux protein
Operon czcD2
  Site: AACCTCTAGTCGCTAGAGGAA at -50 (score 6.3)
  czcD2 (RB2654_10329): Co/Zn/Cd efflux protein
Operon PF01841-czcD2-PF11964
  Site: AAGCTACAGTGACTGTAGCAA at -78 (score 5.1)
  PF01841 (RB2654_22408): Transglutaminase-like protein
  czcD2 (RB2654_22413): Co/Zn/Cd efflux protein
  PF11964 (RB2654_22418): hypothetical protein
Operon cadA
  Site: AAGCTCTAGTTACTGTAGGGG at -228 (score 5.3)
  cadA (RB2654_22328): Lead, cadmium, zinc and mercury transporting ATPase (EC 3.6.3.3)

Biological process: Lead resistance; Cadmium resistance
Effector: Lead ion, (Pb2+); Cadmium, ion (Cd2+)
Regulator family: MerR
Regulator locus tag: RB2654_22398, RB2654_10324
Regulog: CadR-PbrR - Rhodobacterales
